Reactions with no subsystem in Philaenus spumarius (part 1 of 5)
Subsystem of Ankrah2018 - The cost of metabolic interactions in symbioses between insects and bacteria with reduced genomes spittlebug symbiosis (BioModels MODEL1806250003), a genome-scale metabolic model of Philaenus spumarius. It holds 862 reactions.

1. 1-pyrroline-5-carboxylate dehydrogenase (SUL_P5CDr)
   NAD+ + 2 H2O + 1-Pyrroline-5-carboxylate → L-Glutamate + H+ + NADH  (sulcia) Closed in the default model.

2. Glutamate 5 semialdehyde dehydrogenase (SUL_G5SD2)
   L-Glutamate + 2 H+ + NADH → L-Glutamate 5-semialdehyde + NAD+ + H2O  (sulcia) Closed in the default model.

3. N-acetylglutamate synthase (SUL_ACGS)
   L-Glutamate + Acetyl-CoA → H+ + CoA + N-Acetyl-L-glutamate  (sulcia)

4. acetylglutamate kinase (SUL_ACGK)
   ATP + N-Acetyl-L-glutamate → ADP + N-Acetyl-L-glutamyl 5-phosphate  (sulcia)

5. N-acetyl-g-glutamyl-phosphate reductase (SUL_AGPR)
   H+ + N-Acetyl-L-glutamyl 5-phosphate + NADPH ⇌ Phosphate + N-Acetyl-L-glutamate 5-semialdehyde + NADP+  (sulcia)

6. acetylornithine transaminase (SUL_ACOTA)
   L-Glutamate + N-Acetyl-L-glutamate 5-semialdehyde ⇌ N2-Acetyl-L-ornithine + 2-Oxoglutarate  (sulcia)

7. acetylornithine deacetylase (SUL_ACODA)
   H2O + N2-Acetyl-L-ornithine → Acetate + Ornithine  (sulcia)

8. acetate kinase (SUL_ACKr)
   ADP + Acetyl phosphate ⇌ ATP + Acetate  (sulcia)

9. ornithine carbamoyltransferase (SUL_OCBT)
   Carbamoyl phosphate + Ornithine ⇌ H+ + Phosphate + L-Citrulline  (sulcia)

10. argininosuccinate synthase (SUL_ARGSS)
   ATP + L-Citrulline + L-Aspartate → H+ + AMP + N(omega)-(L-Arginino)succinate + Diphosphate  (sulcia)

11. argininosuccinate lyase (SUL_ARGSL)
   N(omega)-(L-Arginino)succinate ⇌ L-Arginine + Fumarate  (sulcia)

12. Biomass objective function (S_GROW)
   0.379013 L-Glutamate + 5e-05 NADH + 0.00215 NAD+ + 39.2862 H2O + 45.7266 ATP + 0.160703 L-Glutamine + 5e-05 Acetyl-CoA + 6e-06 CoA + 0.0004 NADPH + 0.00013 NADP+ + 0.283343 L-Aspartate + 0.001 AMP + 0.215949 L-Arginine + 3e-06 Succinyl-CoA + 0.438811 L-Lysine + 0.25236 L-Threonine + 0.155987 L-Phenylalanine + 0.43019 L-Isoleucine + 0.361047 L-Valine + 0.428144 L-Leucine + 0.032312 L-Cysteine + 0.320805 L-Alanine + 5e-05 [2Fe-2S] iron-sulfur cluster + 5e-05 acyl carrier protein + 0.145952 L-Methionine + 0.272389 L-Asparagine + 0.321639 Glycine + 0.082 L-Histidine + 0.154152 L-Proline + 0.329826 L-Serine + 0.031072 L-Tryptophan + 0.129095 L-Tyrosine + 0.039317 dATP + 0.010388 dCTP + 0.010388 dGTP + 0.039317 dTTP + 0.126 CTP + 0.203 GTP + 0.136 UTP + 5e-05 Thiamine diphosphate → 45.5608 H+ + 45.5608 ADP + 45.5608 Phosphate + 0.7302 Diphosphate  (sulcia)

13. succinyldiaminopimelate transaminase (SUL_SDPTA)
   L-Glutamate + N-Succinyl-2-L-amino-6-oxoheptanedioate ⇌ 2-Oxoglutarate + N-Succinyl-LL-2,6-diaminoheptanedioate  (sulcia)

14. phenylalanine transaminase (SUL_PHETA1)
   L-Glutamate + Phenylpyruvate ⇌ 2-Oxoglutarate + L-Phenylalanine  (sulcia)

15. valine transaminase (SUL_VALTA)
   L-Glutamate + 3-Methyl-2-oxobutanoate ⇌ 2-Oxoglutarate + L-Valine  (sulcia)

16. 2-oxoglutarate ferredoxin oxidoreductase (SUL_OOR2)
   CoA + 2-Oxoglutarate + ferredoxin (oxidized form 4:2) → H+ + Succinyl-CoA + CO2 + ferredoxin (reduced form 4:2)  (sulcia)

17. tetrahydrodipicolinate succinylase (SUL_THDPS)
   H2O + 2,3,4,5-Tetrahydrodipicolinate + Succinyl-CoA → CoA + N-Succinyl-2-L-amino-6-oxoheptanedioate  (sulcia)

18. succinyl-CoA synthetase (ADP-forming) (SUL_SUCOAS)
   ADP + Phosphate + Succinyl-CoA ⇌ ATP + CoA + Succinate  (sulcia)

19. 2-Oxogluterate dehydrogenase (SUL_AKGDH)
   NAD+ + CoA + 2-Oxoglutarate → NADH + Succinyl-CoA + CO2  (sulcia)

20. succinyl-diaminopimelate desuccinylase (SUL_SDPDS)
   H2O + N-Succinyl-LL-2,6-diaminoheptanedioate → LL-2,6-Diaminoheptanedioate + Succinate  (sulcia)

21. diaminopimelate epimerase (SUL_DAPE)
   LL-2,6-Diaminoheptanedioate ⇌ meso-2,6-Diaminoheptanedioate  (sulcia)

22. diaminopimelate decarboxylase (SUL_DAPDC)
   H+ + meso-2,6-Diaminoheptanedioate → CO2 + L-Lysine  (sulcia)

23. glutamate dehydrogenase (NADP) (SUL_GLUDy)
   L-Glutamate + H2O + NADP+ → H+ + NADPH + 2-Oxoglutarate + Ammonium  (sulcia)

24. aspartate transaminase (SUL_ASPTA)
   L-Glutamate + Oxaloacetate → 2-Oxoglutarate + L-Aspartate  (sulcia)

25. aspartate kinase (SUL_ASPK)
   ATP + L-Aspartate ⇌ ADP + 4-Phospho-L-aspartate  (sulcia)

26. aspartate-semialdehyde dehydrogenase (SUL_ASAD)
   H+ + NADPH + 4-Phospho-L-aspartate ⇌ Phosphate + NADP+ + L-Aspartate 4-semialdehyde  (sulcia)

27. dihydrodipicolinate synthase (SUL_DHDPS)
   L-Aspartate 4-semialdehyde + Pyruvate → H+ + 2 H2O + 2,3-Dihydrodipicolinate  (sulcia)

28. dihydrodipicolinate reductase (NADPH) (SUL_DHDPRy)
   H+ + NADPH + 2,3-Dihydrodipicolinate → NADP+ + 2,3,4,5-Tetrahydrodipicolinate  (sulcia)

29. homoserine dehydrogenase (NADPH) (SUL_HSDy)
   H+ + NADPH + L-Aspartate 4-semialdehyde ⇌ NADP+ + L-Homoserine  (sulcia)

30. homoserine kinase (SUL_HSK)
   ATP + L-Homoserine → H+ + ADP + O-Phospho-L-homoserine  (sulcia)

31. threonine synthase (SUL_THRS)
   H2O + O-Phospho-L-homoserine → Phosphate + L-Threonine  (sulcia)

32. L-threonine deaminase (SUL_THRD_L)
   L-Threonine → Ammonium + 2-Oxobutanoate  (sulcia)

33. 2-aceto-2-hydroxybutanoate synthase (SUL_ACHBS)
   H+ + Pyruvate + 2-Oxobutanoate → CO2 + (S)-2-Aceto-2-hydroxybutanoate  (sulcia)

34. ketol-acid reductoisomerase (2-Acetolactate) (SUL_KARA2)
   H+ + NADPH + (S)-2-Aceto-2-hydroxybutanoate ⇌ NADP+ + (R)-2,3-Dihydroxy-3-methylpentanoate  (sulcia)

35. Dihydroxy-acid dehydratase (2,3-dihydroxy-3-Methylpentanoate) (SUL_DHAD2)
   (R)-2,3-Dihydroxy-3-methylpentanoate → H2O + (S)-3-Methyl-2-oxopentanoate  (sulcia)

36. isoleucine transaminase (SUL_ILETA)
   L-Glutamate + (S)-3-Methyl-2-oxopentanoate → 2-Oxoglutarate + L-Isoleucine  (sulcia)

37. leucine transaminase (irreversible) (SUL_LEUTAi)
   L-Glutamate + 4-Methyl-2-oxopentanoate → 2-Oxoglutarate + L-Leucine  (sulcia)

38. Glutamate semialdehyde conversion (SUL_GSC)
   H+ + H2O + 1-Pyrroline-5-carboxylate → L-Glutamate 5-semialdehyde  (sulcia) Closed in the default model.

39. carbamoyl-phosphate synthase (glutamine-hydrolysing) (SUL_CBPS)
   H2O + 2 ATP + L-Glutamine + Bicarbonate → L-Glutamate + 2 H+ + 2 ADP + Carbamoyl phosphate + Phosphate  (sulcia)

40. phosphoribosylpyrophosphate synthetase (SUL_PRPPS)
   ATP + alpha-D-Ribose 5-phosphate → H+ + AMP + 5-Phospho-alpha-D-ribose 1-diphosphate  (sulcia)

41. 2-dehydropantoate 2-reductase (SUL_DPR)
   H+ + NADPH + 2-Dehydropantoate → NADP+ + (R)-Pantoate  (sulcia)

42. 2-Octaprenyl-6-methoxy-benzoquinol methylase (SUL_OMBZLM)
   2-Octaprenyl-6-methoxy-1,4-benzoquinol + S-Adenosyl-L-methionine → H+ + 2-Octaprenyl-3-methyl-6-methoxy- 1,4-benzoquinol + S-Adenosyl-L-homocysteine  (sulcia)

43. Octaprenyl pyrophosphate synthase (SUL_OCTDPS)
   Farnesyl diphosphate + 5 Isopentenyl diphosphate → 5 Diphosphate + all-trans-Octaprenyl diphosphate  (sulcia)

44. 1,4-dihydroxy-2-naphthoate octaprenyltransferase (SUL_DHNAOT4)
   H+ + all-trans-Octaprenyl diphosphate + 1,4-Dihydroxy-2-naphthoate → Diphosphate + CO2 + 2-Demethylmenaquinol 8  (sulcia)

45. S-adenosylmethione:2-demthylmenaquinole methyltransferase (menaquinone 8) (SUL_AMMQLT8)
   S-Adenosyl-L-methionine + 2-Demethylmenaquinol 8 → H+ + S-Adenosyl-L-homocysteine + Menaquinol 8  (sulcia)

46. malic enzyme (NADP) (SUL_ME2)
   NADP+ + L-Malate → NADPH + Pyruvate + CO2  (sulcia)

47. acetolactate synthase (SUL_ACLS)
   H+ + 2 Pyruvate → CO2 + (S)-2-Acetolactate  (sulcia)

48. ketol-acid reductoisomerase (2,3-dihydroxy-3-methylbutanoate) (SUL_KARA1)
   H+ + NADPH + (S)-2-Acetolactate ⇌ NADP+ + (R)-2,3-Dihydroxy-3-methylbutanoate  (sulcia)

49. dihydroxy-acid dehydratase (2,3-dihydroxy-3-Methylbutanoate) (SUL_DHAD1)
   (R)-2,3-Dihydroxy-3-methylbutanoate → H2O + 3-Methyl-2-oxobutanoate  (sulcia)

50. 2-isopropylmalate synthase (SUL_IPPS)
   H2O + Acetyl-CoA + 3-Methyl-2-oxobutanoate → H+ + CoA + 3-Carboxy-3-hydroxy-4-methylpentanoate  (sulcia)

51. 2-isopropylmalate hydratase (SUL_IPPMIb)
   3-Carboxy-3-hydroxy-4-methylpentanoate ⇌ H2O + 2-Isopropylmaleate  (sulcia)

52. 3-isopropylmalate dehydratase (SUL_IPPMIa)
   H2O + 2-Isopropylmaleate ⇌ 3-Carboxy-2-hydroxy-4-methylpentanoate  (sulcia)

53. 3-isopropylmalate dehydrogenase (SUL_IPMD)
   NAD+ + 3-Carboxy-2-hydroxy-4-methylpentanoate → H+ + NADH + 3-Carboxy-4-methyl-2-oxopentanoate  (sulcia)

54. 2-Oxo-4-methyl-3-carboxypentanoate decarboxylation (SUL_OMCDC)
   H+ + 3-Carboxy-4-methyl-2-oxopentanoate → CO2 + 4-Methyl-2-oxopentanoate  (sulcia)

55. pyruvate dehydrogenase (SUL_PDH)
   NAD+ + CoA + Pyruvate → NADH + Acetyl-CoA + CO2  (sulcia)

56. phosphotransacetylase (SUL_PTAr)
   Phosphate + Acetyl-CoA ⇌ CoA + Acetyl phosphate  (sulcia)

57. transketolase (SUL_TKT1)
   alpha-D-Ribose 5-phosphate + D-Xylulose 5-phosphate ⇌ Glyceraldehyde 3-phosphate + Sedoheptulose 7-phosphate  (sulcia)

58. fructose-bisphosphate aldolase (SUL_FBA)
   D-Fructose 1,6-bisphosphate ⇌ Dihydroxyacetone phosphate + Glyceraldehyde 3-phosphate  (sulcia)

59. Sedoheptulose 1,7-bisphosphate D-glyceraldehyde-3-phosphate-lyase (SUL_FBA3)
   Sedoheptulose 1,7-bisphosphate ⇌ D-Erythrose 4-phosphate + Dihydroxyacetone phosphate  (sulcia)

60. 3-deoxy-D-arabino-heptulosonate 7-phosphate synthetase (SUL_DDPA)
   H2O + D-Erythrose 4-phosphate + Phosphoenolpyruvate → Phosphate + 2-Dehydro-3-deoxy-D-arabino-heptonate 7-phosphate  (sulcia)

61. 3-dehydroquinate synthase (SUL_DHQS)
   2-Dehydro-3-deoxy-D-arabino-heptonate 7-phosphate → Phosphate + 3-Dehydroquinate  (sulcia)

62. 3-dehydroquinate dehydratase, irreversible (SUL_DHQTi)
   3-Dehydroquinate → H2O + 3-Dehydroshikimate  (sulcia)

63. shikimate dehydrogenase (SUL_SHK3Dr)
   H+ + NADPH + 3-Dehydroshikimate ⇌ NADP+ + Shikimate  (sulcia)

64. shikimate kinase (SUL_SHKK)
   ATP + Shikimate → H+ + ADP + Shikimate 5-phosphate  (sulcia)

65. 3-phosphoshikimate 1-carboxyvinyltransferase (SUL_PSCVT)
   Phosphoenolpyruvate + Shikimate 5-phosphate ⇌ Phosphate + 5-O-(1-Carboxyvinyl)-3-phosphoshikimate  (sulcia)

66. chorismate synthase (SUL_CHORS)
   5-O-(1-Carboxyvinyl)-3-phosphoshikimate → Phosphate + Chorismate  (sulcia)

67. chorismate mutase (SUL_CHORM)
   Chorismate → Prephenate  (sulcia)

68. prephenate dehydratase (SUL_PPNDH)
   H+ + Prephenate → H2O + CO2 + Phenylpyruvate  (sulcia)

69. transaldolase (SUL_TALA)
   Glyceraldehyde 3-phosphate + Sedoheptulose 7-phosphate ⇌ D-Erythrose 4-phosphate + D-Fructose 6-phosphate  (sulcia)

70. transketolase (SUL_TKT2)
   D-Erythrose 4-phosphate + D-Xylulose 5-phosphate ⇌ D-Fructose 6-phosphate + Glyceraldehyde 3-phosphate  (sulcia)

71. phosphofructokinase (SUL_PFK)
   ATP + D-Fructose 6-phosphate → H+ + ADP + D-Fructose 1,6-bisphosphate  (sulcia)

72. glyceraldehyde-3-phosphate dehydrogenase (SUL_GAPD)
   NAD+ + Phosphate + Glyceraldehyde 3-phosphate ⇌ H+ + NADH + 3-Phospho-D-glyceroyl phosphate  (sulcia)

73. phosphofructokinase (s7p) (SUL_PFK_3)
   ATP + Sedoheptulose 7-phosphate → H+ + ADP + Sedoheptulose 1,7-bisphosphate  (sulcia)

74. NADH dehydrogenase (ubiquinone-8 ) (SUL_NADH5)
   H+ + NADH + Ubiquinone-8 → NAD+ + Ubiquinol-8  (sulcia)

75. thioredoxin reductase (NADPH) (SUL_TRDR)
   H+ + NADPH + Oxidized thioredoxin → NADP+ + Reduced thioredoxin  (sulcia)

76. 3-oxoacyl-[acyl-carrier-protein] synthase (n-C10:0) (SUL_3OAS100)
   H+ + Malonyl-[acyl-carrier protein] + Octanoyl-ACP (n-C8:0ACP) → CO2 + 3-Oxodecanoyl-[acyl-carrier protein] + acyl carrier protein  (sulcia)

77. Lipoyl(octanoyl) transferase (SUL_LIPOCT)
   H+ + Octanoyl-ACP (n-C8:0ACP) → acyl carrier protein + octanoate (protein bound)  (sulcia)

78. Lipoate synthase (SUL_LIPOS)
   H+ + NAD+ + [4Fe-4S] iron-sulfur cluster + 2 S-Adenosyl-L-methionine + octanoate (protein bound) → NADH + [2Fe-2S] iron-sulfur cluster + 2 Fe2+ + 2 5-Deoxyadenosine + lipoate (protein bound) + 2 L-Methionine  (sulcia)

79. SUF [2Fe-2S] Synthesis II (SUL_SS2FE2SS2)
   H2O + ATP + 2 SufSE with bound sulfur + SufBCD with bound [2Fe-2S] cluster + FADH2 + 2 Fe2+ → 7 H+ + ADP + Phosphate + 2 SufSE sulfur acceptor complex + FAD + SufBCD with two bound [2Fe-2S] clusters  (sulcia)

80. SUF [4Fe-4S] Reduction (SUL_SS4FE4SR)
   2 H+ + FADH2 + SufBCD with two bound [2Fe-2S] clusters → FAD + SufBCD with bound [4Fe-4S] cluster  (sulcia)

81. SUF [4Fe-4S] Transfer (SUL_SS4FE4ST)
   4 H+ + SufBCD with bound [4Fe-4S] cluster → SufBCD scaffold complex + [4Fe-4S] iron-sulfur cluster  (sulcia)

82. SUF [2Fe-2S] regeneration (SUL_SS2FE2SR)
   H2O + ATP + SufSE with bound sulfur + [2Fe-1S] desulfurated iron-sulfur cluster + SufBCD scaffold complex → 5 H+ + ADP + Phosphate + SufSE sulfur acceptor complex + SufBCD with bound [2Fe-2S] cluster  (sulcia)

83. SUF [2Fe-2S] Transfer (SUL_SS2FE2ST)
   4 H+ + SufBCD with bound [2Fe-2S] cluster → SufBCD scaffold complex + [2Fe-2S] iron-sulfur cluster  (sulcia)

84. SUF [2Fe-2S] Synthesis (SUL_SS2FE2SS)
   H2O + ATP + 2 SufSE with bound sulfur + SufBCD scaffold complex + FADH2 + 2 Fe2+ → 7 H+ + ADP + Phosphate + 2 SufSE sulfur acceptor complex + SufBCD with bound [2Fe-2S] cluster + FAD  (sulcia)

85. SUF Cysteine desulfuration (SUL_SCYSDS)
   L-Cysteine + SufSE sulfur acceptor complex → L-Alanine + SufSE with bound sulfur  (sulcia)

86. aminopeptidase (pro-gly) (SOD_AMPTASEPG)
   H2O + L-Prolinylglycine → Glycine + L-Proline  (sodalis)

87. glycine hydroxymethyltransferase, reversible (SOD_GHMT2r)
   5,6,7,8-Tetrahydrofolate + L-Serine ⇌ H2O + Glycine + 5,10-Methylenetetrahydrofolate  (sodalis)

88. glutathione synthetase (SOD_GTHS)
   Glycine + ATP + gamma-L-Glutamyl-L-cysteine → H+ + ADP + Phosphate + Reduced glutathione  (sodalis)

89. glutaredoxin reductase (SOD_GRXR)
   2 Reduced glutathione + glutaredoxin (oxidized) → glutaredoxin (reduced) + Oxidized glutathione  (sodalis)

90. Biomass objective function (D_GROW)
   41.7339 H2O + 0.321639 Glycine + 0.154152 L-Proline + 0.379013 L-Glutamate + 5e-05 NADH + 0.00215 NAD+ + 0.0004 NADPH + 0.00013 NADP+ + 0.320805 L-Alanine + 0.361047 L-Valine + 1e-05 FAD + 0.283343 L-Aspartate + 45.7266 ATP + 0.160703 L-Glutamine + 0.001 AMP + 0.272389 L-Asparagine + 5e-05 Acetyl-CoA + 6e-06 CoA + 0.215949 L-Arginine + 3e-06 Succinyl-CoA + 0.438811 L-Lysine + 0.25236 L-Threonine + 0.032312 L-Cysteine + 0.145952 L-Methionine + 5e-05 5,6,7,8-Tetrahydrofolate + 0.203 GTP + 0.329826 L-Serine + 0.082 L-Histidine + 0.031072 L-Tryptophan + 0.001 Riboflavin + 5e-05 Reduced FMN + 5e-05 acyl carrier protein + 5e-05 [2Fe-2S] iron-sulfur cluster + 5e-05 Biotin + 5e-05 Heme O + 5e-05 Siroheme + 5e-05 Pyridoxal 5'-phosphate + 0.129095 L-Tyrosine + 5e-05 Thiamine diphosphate + 5e-05 Reduced glutathione + 5e-05 Spermidine + 0.136 UTP + 0.126 CTP + 0.025288 dGTP + 0.024394 dATP + 0.025288 dCTP + 0.024394 dTTP + 5e-05 Undecaprenyl diphosphate + 0.0276 two linked disacharide pentapeptide murein units (uncrosslinked, middle of chain) + 0.0276 three linked disacharide pentapeptide murein units (uncrosslinked, middle of chain) + 0.0276 three disacharide linked murein units (pentapeptide crosslinked tetrapeptide (A2pm->D-ala) tetrapeptide corsslinked tetrapeptide (A2pm->D-ala)) (middle of chain) + 0.0276 two disacharide linked murein units, pentapeptide crosslinked tetrapeptide (A2pm->D-ala) (middle of chain) + 0.0276 two disacharide linked murein units, pentapeptide corsslinked tripeptide (A2pm->A2pm) (middle of chain) + 0.00645 Phosphatidylglycerol (dihexadecanoyl, n-C16:0) + 0.00645 cardiolipin (tetrahexadecanoyl, n-C16:0) + 0.00645 phosphatidylethanolamine (dihexadecanoyl, n-C16:0) + 0.00645 Phosphatidylglycerol (dihexadec-9-enoyl, n-C16:1) + 0.00645 cardiolipin (tetrahexadec-9-enoyl, n-C16:1) + 0.00645 phosphatidylethanolamine (dihexadec-9enoyl, n-C16:1) + 0.00645 Phosphatidylglycerol (dioctadecanoyl, n-C18:0) + 0.00645 cardiolipin (tetraoctadecanoyl, n-C18:0) + 0.00645 phosphatidylethanolamine (dioctadecanoyl, n-C18:0) + 0.00645 Phosphatidylglycerol (dioctadec-11-enoyl, n-C18:1) + 0.00645 cardiolipin (tetraoctadec-11-enoyl, n-C18:1) + 0.00645 phosphatidylethanolamine (dioctadec-11-enoyl, n-C18:1) + 0.43019 L-Isoleucine + 0.428144 L-Leucine + 0.155987 L-Phenylalanine → 45.5608 H+ + 0.7302 Diphosphate + 45.5608 ADP + 45.5608 Phosphate  (sodalis)

91. phosphoribosylglycinamide synthase (SOD_PRAGS)
   Glycine + ATP + 5-Phospho-beta-D-ribosylamine → H+ + ADP + Phosphate + N1-(5-Phospho-D-ribosyl)glycinamide  (sodalis)

92. phosphoribosylglycinamide formyltransferase (SOD_GARFT)
   10-Formyltetrahydrofolate + N1-(5-Phospho-D-ribosyl)glycinamide ⇌ H+ + 5,6,7,8-Tetrahydrofolate + N2-Formyl-N1-(5-phospho-D-ribosyl)glycinamide  (sodalis)

93. phosphoribosylformylglycinamidine synthase (SOD_PRFGS)
   H2O + ATP + L-Glutamine + N2-Formyl-N1-(5-phospho-D-ribosyl)glycinamide → L-Glutamate + H+ + ADP + Phosphate + 2-(Formamido)-N1-(5-phospho-D-ribosyl)acetamidine  (sodalis)

94. phosphoribosylaminoimidazole synthase (SOD_PRAIS)
   ATP + 2-(Formamido)-N1-(5-phospho-D-ribosyl)acetamidine → 2 H+ + ADP + Phosphate + 5-amino-1-(5-phospho-D-ribosyl)imidazole  (sodalis)

95. 4-amino-2-methyl-5-phosphomethylpyrimidine synthetase (SOD_AMPMS2)
   H2O + NAD+ + 5-amino-1-(5-phospho-D-ribosyl)imidazole → 3 H+ + NADH + 2 Formate + 4-Amino-2-methyl-5-phosphomethylpyrimidine  (sodalis)

96. phosphomethylpyrimidine kinase (SOD_PMPK)
   ATP + 4-Amino-2-methyl-5-phosphomethylpyrimidine → ADP + 2-Methyl-4-amino-5-hydroxymethylpyrimidine diphosphate  (sodalis)

97. thiamine-phosphate diphosphorylase (SOD_TMPPP)
   H+ + 2-Methyl-4-amino-5-hydroxymethylpyrimidine diphosphate + 4-Methyl-5-(2-phosphoethyl)-thiazole → Diphosphate + Thiamin monophosphate  (sodalis)

98. thiamine-phosphate kinase (SOD_TMPK)
   ATP + Thiamin monophosphate → ADP + Thiamine diphosphate  (sodalis)

99. phosphoribosylaminoimidazole carboxylase (SOD_AIRC2)
   ATP + Bicarbonate + 5-amino-1-(5-phospho-D-ribosyl)imidazole → H+ + ADP + Phosphate + 5-phosphoribosyl-5-carboxyaminoimidazole  (sodalis)

100. phosphoribosylaminoimidazole carboxylase (mutase rxn) (SOD_AIRC3i)
   5-phosphoribosyl-5-carboxyaminoimidazole → 5-amino-1-(5-phospho-D-ribosyl)imidazole-4-carboxylate  (sodalis)

101. phosphoribosylaminoimidazolesuccinocarboxamide synthase (SOD_PRASCSi)
   L-Aspartate + ATP + 5-amino-1-(5-phospho-D-ribosyl)imidazole-4-carboxylate → H+ + ADP + Phosphate + (S)-2-[5-Amino-1-(5-phospho-D-ribosyl)imidazole-4-carboxamido]succinate  (sodalis)

102. adenylosuccinate lyase (SOD_ADSL2i)
   (S)-2-[5-Amino-1-(5-phospho-D-ribosyl)imidazole-4-carboxamido]succinate → Fumarate + 5-Amino-1-(5-Phospho-D-ribosyl)imidazole-4-carboxamide  (sodalis)

103. phosphoribosylaminoimidazolecarboxamide formyltransferase (SOD_AICART)
   5-Amino-1-(5-Phospho-D-ribosyl)imidazole-4-carboxamide + 10-Formyltetrahydrofolate ⇌ 5,6,7,8-Tetrahydrofolate + 5-Formamido-1-(5-phospho-D-ribosyl)imidazole-4-carboxamide  (sodalis)

104. IMP cyclohydrolase (SOD_IMPC)
   5-Formamido-1-(5-phospho-D-ribosyl)imidazole-4-carboxamide ⇌ H2O + IMP  (sodalis)

105. IMP dehydrogenase (SOD_IMPD)
   H2O + NAD+ + IMP → H+ + NADH + Xanthosine 5'-phosphate  (sodalis)

106. GMP synthase (SOD_GMPS2)
   H2O + ATP + L-Glutamine + Xanthosine 5'-phosphate → L-Glutamate + 2 H+ + AMP + Diphosphate + GMP  (sodalis)

107. Glutamate 5 semialdehyde dehydrogenase (SOD_G5SD2)
   L-Glutamate + 2 H+ + NADH ⇌ H2O + L-Glutamate 5-semialdehyde + NAD+  (sodalis)

108. Glutamate semialdehyde conversion (SOD_GSC)
   L-Glutamate 5-semialdehyde ⇌ H2O + H+ + 1-Pyrroline-5-carboxylate  (sodalis)

109. 1-pyrroline-5-carboxylate dehydrogenase (SOD_P5CD)
   2 H2O + NAD+ + 1-Pyrroline-5-carboxylate → L-Glutamate + H+ + NADH  (sodalis) Closed in the default model.

110. L-alanine transaminase (SOD_ALATA_L)
   L-Glutamate + Pyruvate ⇌ 2-Oxoglutarate + L-Alanine  (sodalis)

111. acetylornithine transaminase (SOD_ACOTA)
   L-Glutamate + N-Acetyl-L-glutamate 5-semialdehyde ⇌ 2-Oxoglutarate + N2-Acetyl-L-ornithine  (sodalis)

112. acetylornithine deacetylase (SOD_ACODA)
   H2O + N2-Acetyl-L-ornithine → Acetate + Ornithine  (sodalis)

113. acetyl-CoA synthetase (SOD_ACS)
   ATP + CoA + Acetate → AMP + Diphosphate + Acetyl-CoA  (sodalis)

114. N-acetylglutamate synthase (SOD_ACGS)
   L-Glutamate + Acetyl-CoA → H+ + N-Acetyl-L-glutamate + CoA  (sodalis)

115. acetylglutamate kinase (SOD_ACGK)
   ATP + N-Acetyl-L-glutamate → ADP + N-Acetyl-L-glutamyl 5-phosphate  (sodalis)

116. N-acetyl-g-glutamyl-phosphate reductase (SOD_AGPR)
   H+ + NADPH + N-Acetyl-L-glutamyl 5-phosphate ⇌ NADP+ + Phosphate + N-Acetyl-L-glutamate 5-semialdehyde  (sodalis)

117. serine O-acetyltransferase (SOD_SERAT)
   Acetyl-CoA + L-Serine ⇌ CoA + O-Acetyl-L-serine  (sodalis)

118. cysteine synthase (SOD_CYSS)
   Hydrogen sulfide + O-Acetyl-L-serine → H+ + Acetate + L-Cysteine  (sodalis)

119. O-succinylhomoserine lyase (L-cysteine) (SOD_SHSL1)
   O-Succinyl-L-homoserine + L-Cysteine → H+ + Succinate + L-Cystathionine  (sodalis)

120. cystathionine b-lyase (SOD_CYSTL)
   H2O + L-Cystathionine → Pyruvate + Ammonium + L-Homocysteine  (sodalis)

121. methionine synthase (SOD_METS)
   L-Homocysteine + 5-Methyltetrahydrofolate → H+ + L-Methionine + 5,6,7,8-Tetrahydrofolate  (sodalis)

122. methionine adenosyltransferase (SOD_METAT)
   H2O + ATP + L-Methionine → Diphosphate + Phosphate + S-Adenosyl-L-methionine  (sodalis)

123. Malonyl-CoA methyltransferase (SOD_MALCOAMT)
   S-Adenosyl-L-methionine + Malonyl-CoA → S-Adenosyl-L-homocysteine + malonyl-CoA methyl ester  (sodalis)

124. S-adenosylhomocysteine nucleosidase (SOD_AHCYSNS)
   H2O + S-Adenosyl-L-homocysteine → Adenine + S-Ribosyl-L-homocysteine  (sodalis)

125. purine-nucleoside phosphorylase (Deoxyadenosine) (SOD_PUNP2)
   Phosphate + Deoxyadenosine ⇌ Adenine + 2-Deoxy-D-ribose 1-phosphate  (sodalis)

126. deoxyuridine phosphorylase (SOD_DURIPP)
   Phosphate + Deoxyuridine ⇌ Uracil + 2-Deoxy-D-ribose 1-phosphate  (sodalis)

127. thymidine phosphorylase (SOD_TMDPP)
   2-Deoxy-D-ribose 1-phosphate + Thymine ⇌ Phosphate + Thymidine  (sodalis)

128. thymidine kinase (ATP:thymidine) (SOD_TMDK1)
   ATP + Thymidine → H+ + ADP + dTMP  (sodalis)

129. dTMP kinase (SOD_DTMPK)
   ATP + dTMP ⇌ ADP + dTDP  (sodalis)

130. nucleoside-diphosphate kinase (ATP:dTDP) (SOD_NDPK4)
   ATP + dTDP ⇌ ADP + dTTP  (sodalis)

131. Nucleoside triphosphate pyrophosphorylase (dttp) (SOD_NTPP7)
   H2O + dTTP → H+ + Diphosphate + dTMP  (sodalis)

132. 5'-nucleotidase (dTMP) (SOD_NTD5)
   H2O + dTMP → Phosphate + Thymidine  (sodalis)

133. purine-nucleoside phosphorylase (Deoxyguanosine) (SOD_PUNP4)
   Phosphate + Deoxyguanosine ⇌ 2-Deoxy-D-ribose 1-phosphate + Guanine  (sodalis)

134. purine-nucleoside phosphorylase (Deoxyinosine) (SOD_PUNP6)
   Phosphate + Deoxyinosine ⇌ 2-Deoxy-D-ribose 1-phosphate + Hypoxanthine  (sodalis)

135. phosphopentomutase 2 (deoxyribose) (SOD_PPM2)
   2-Deoxy-D-ribose 1-phosphate ⇌ 2-Deoxy-D-ribose 5-phosphate  (sodalis)

136. deoxyribose-phosphate aldolase (SOD_DRPA)
   2-Deoxy-D-ribose 5-phosphate → Acetaldehyde + Glyceraldehyde 3-phosphate  (sodalis)

137. fructose-bisphosphate aldolase (SOD_FBA)
   D-Fructose 1,6-bisphosphate ⇌ Glyceraldehyde 3-phosphate + Dihydroxyacetone phosphate  (sodalis)

138. triose-phosphate isomerase (SOD_TPI)
   Dihydroxyacetone phosphate ⇌ Glyceraldehyde 3-phosphate  (sodalis)

139. glyceraldehyde-3-phosphate dehydrogenase (SOD_GAPD)
   NAD+ + Phosphate + Glyceraldehyde 3-phosphate ⇌ H+ + NADH + 3-Phospho-D-glyceroyl phosphate  (sodalis)

140. phosphoglycerate kinase (SOD_PGK)
   ADP + 3-Phospho-D-glyceroyl phosphate ⇌ ATP + 3-Phospho-D-glycerate  (sodalis)

141. phosphoglycerate dehydrogenase (SOD_PGCD)
   NAD+ + 3-Phospho-D-glycerate → H+ + NADH + 3-Phosphohydroxypyruvate  (sodalis)

142. phosphoserine transaminase (SOD_PSERT)
   L-Glutamate + 3-Phosphohydroxypyruvate → 2-Oxoglutarate + O-Phospho-L-serine  (sodalis)

143. aspartate transaminase (SOD_ASPTA)
   L-Glutamate + Oxaloacetate ⇌ 2-Oxoglutarate + L-Aspartate  (sodalis)

144. succinyldiaminopimelate transaminase (SOD_SDPTA)
   L-Glutamate + N-Succinyl-2-L-amino-6-oxoheptanedioate ⇌ 2-Oxoglutarate + N-Succinyl-LL-2,6-diaminoheptanedioate  (sodalis)

145. O-Phospho-4-hydroxy-L-threonine:2-oxoglutarate aminotransferase (SOD_OHPBAT)
   L-Glutamate + 2-Oxo-3-hydroxy-4-phosphobutanoate ⇌ 2-Oxoglutarate + O-Phospho-4-hydroxy-L-threonine  (sodalis)

146. isocitrate dehydrogenase (NADP) (SOD_ICDHyr)
   NADP+ + Isocitrate ⇌ NADPH + 2-Oxoglutarate + CO2  (sodalis)

147. 2-Oxogluterate dehydrogenase (SOD_AKGDH)
   NAD+ + 2-Oxoglutarate + CoA → NADH + Succinyl-CoA + CO2  (sodalis)

148. tetrahydrodipicolinate succinylase (SOD_THDPS)
   H2O + 2,3,4,5-Tetrahydrodipicolinate + Succinyl-CoA → CoA + N-Succinyl-2-L-amino-6-oxoheptanedioate  (sodalis)

149. homoserine O-succinyltransferase (SOD_HSST)
   Succinyl-CoA + L-Homoserine → CoA + O-Succinyl-L-homoserine  (sodalis)

150. succinyl-CoA synthetase (ADP-forming) (SOD_SUCOAS)
   ADP + Phosphate + Succinyl-CoA ⇌ ATP + CoA + Succinate  (sodalis)

151. succinate dehydrogenase (irreversible) (SOD_SUCDi)
   Succinate + Ubiquinone-8 → Fumarate + Ubiquinol-8  (sodalis)

152. argininosuccinate lyase (SOD_ARGSL)
   N(omega)-(L-Arginino)succinate ⇌ L-Arginine + Fumarate  (sodalis)

153. protoporphyrinogen oxidase (anaerobic) (SOD_PPPGO3)
   3 Fumarate + Protoporphyrinogen IX → 3 Succinate + Protoporphyrin  (sodalis)

154. Ferrochelatase (SOD_FCLT)
   Protoporphyrin + Fe2+ → 2 H+ + Protoheme  (sodalis)

155. Heme O synthase (SOD_HEMEOS)
   H2O + Protoheme + Farnesyl diphosphate → Diphosphate + Heme O  (sodalis)

156. fumarase (SOD_FUM)
   H2O + Fumarate ⇌ L-Malate  (sodalis)

157. Malate dehydrogenase (ubiquinone 8 as acceptor) (SOD_MDH2)
   Ubiquinone-8 + L-Malate → Oxaloacetate + Ubiquinol-8  (sodalis)

158. citrate synthase (SOD_CS)
   H2O + Acetyl-CoA + Oxaloacetate → H+ + CoA + Citrate  (sodalis)

159. aconitase (half-reaction A, Citrate hydro-lyase) (SOD_ACONTa)
   Citrate ⇌ H2O + cis-Aconitate  (sodalis)

160. aconitase (half-reaction B, Isocitrate hydro-lyase) (SOD_ACONTb)
   H2O + cis-Aconitate ⇌ Isocitrate  (sodalis)

161. UDP-4''-ketopentose:UDP-4-amino-4-deoxy-L-arabinose aminotransferase (SOD_UDPKAAT)
   L-Glutamate + UDP-4-keto-pyranose ⇌ 2-Oxoglutarate + uridine 5''-diphospho-{beta}-4-deoxy-4-amino-L-arabinose  (sodalis)

162. UDP-L-Ara4N formyltransferase (SOD_ULA4NFT)
   10-Formyltetrahydrofolate + uridine 5''-diphospho-{beta}-4-deoxy-4-amino-L-arabinose → H+ + 5,6,7,8-Tetrahydrofolate + uridine 5''-diphospho-{beta}-4-deoxy-4-formamido-L-arabinose  (sodalis)

163. dihydrofolate reductase (SOD_DHFR)
   H+ + NADPH + 7,8-Dihydrofolate ⇌ NADP+ + 5,6,7,8-Tetrahydrofolate  (sodalis)

164. undecaprenyl phosphate-L-Ara4FN transferase (SOD_UPLA4FNT)
   Undecaprenyl phosphate + uridine 5''-diphospho-{beta}-4-deoxy-4-formamido-L-arabinose → UDP + undecaprenyl phosphate-4-amino-4-formyl-L-arabinose  (sodalis)

165. undecaprenyl phosphate-L-Ara4FN formylase (SOD_UPLA4FNF)
   H2O + undecaprenyl phosphate-4-amino-4-formyl-L-arabinose → Formate + undecaprenyl phosphate-4-amino-4-deoxy-L-arabinose  (sodalis)

166. 4-amino-4-deoxy-L-arabinotransferase (LPS lipid A modification, periplasmic face of membrane)) (SOD_LA4NTpp)
   undecaprenyl phosphate-4-amino-4-deoxy-L-arabinose + core oligosaccharide lipid A → Undecaprenyl phosphate + 4-Amino-4-deoxy-L-arabinose modified core oligosaccharide lipid A  (sodalis)